Reaction: GDP-L-fucose + D-Galactosyl-3-N-acetyl-beta-D-galactosamine <-> GDP + 1,3-beta-D-Galactosyl-(alpha-1,2-L-fucosyl)-N-acetyl-D-galactosamine (SABIO-RK)

Rattus norvegicus: type 2 galactoside ?-(1,2)-fucosyltransferase (EC 2.4.1.344), Fut1 (Q10980). Source: Comparison of the three rat GDP-L-fucose:beta-D-galactoside 2-alpha-L-fucosyltransferases FTA, FTB and FTC (PMID 11179967).
  - D-Galactosyl-3-N-acetyl-beta-D-galactosamine + GDP-L-fucose => 1,3-beta-D-Galactosyl-(alpha-1,2-L-fucosyl)-N-acetyl-D-galactosamine + GDP; rate law Michaelis-Menten; recombinant; pH 6, 37 °C; Km(GDP-L-fucose) 6.8e-05 M, Vmax/Km(GDP-L-fucose) 2.042e-09 l s^-1, Vmax 1.389e-13 mol/s, concentration(D-Galactosyl-3-N-acetyl-beta-D-galactosamine) 0.008 M
  - D-Galactosyl-3-N-acetyl-beta-D-galactosamine + GDP-L-fucose => GDP + 1,3-beta-D-Galactosyl-(alpha-1,2-L-fucosyl)-N-acetyl-D-galactosamine; rate law Michaelis-Menten; recombinant; pH 6, 37 °C; Km(D-Galactosyl-3-N-acetyl-beta-D-galactosamine) 0.0111 M, concentration(GDP-L-fucose) 0.000117 M, Vmax 5.556e-14 mol/s, Vmax/Km(D-Galactosyl-3-N-acetyl-beta-D-galactosamine) 5e-12 l s^-1
Rattus norvegicus: type 2 galactoside ?-(1,2)-fucosyltransferase (EC 2.4.1.344), Fut2 (Q10984). Source: Comparison of the three rat GDP-L-fucose:beta-D-galactoside 2-alpha-L-fucosyltransferases FTA, FTB and FTC (PMID 11179967).
  - D-Galactosyl-3-N-acetyl-beta-D-galactosamine + GDP-L-fucose => 1,3-beta-D-Galactosyl-(alpha-1,2-L-fucosyl)-N-acetyl-D-galactosamine + GDP; rate law Michaelis-Menten; recombinant; pH 6, 37 °C; Vmax 1.139e-15 mol/s, concentration(D-Galactosyl-3-N-acetyl-beta-D-galactosamine) 0.008 M, Vmax/Km(GDP-L-fucose) 4.722e-11 l s^-1, Km(GDP-L-fucose) 2.4e-05 M
  - D-Galactosyl-3-N-acetyl-beta-D-galactosamine + GDP-L-fucose => GDP + 1,3-beta-D-Galactosyl-(alpha-1,2-L-fucosyl)-N-acetyl-D-galactosamine; rate law Michaelis-Menten; recombinant; pH 6, 37 °C; concentration(GDP-L-fucose) 0.000117 M, Km(D-Galactosyl-3-N-acetyl-beta-D-galactosamine) 0.0038 M, Vmax/Km(D-Galactosyl-3-N-acetyl-beta-D-galactosamine) 2.528e-13 l s^-1, Vmax 9.722e-16 mol/s
Sus scrofa: galactoside 2-alpha-L-fucosyltransferase (EC 2.4.1.69), FUT2 (Q10982). Source: Enzymatic properties of the beta-galactoside alpha 1 leads to 2 fucosyltransferase from porcine submaxillary gland (PMID 7372640).
  - D-Galactosyl-3-N-acetyl-beta-D-galactosamine + GDP-L-fucose => 1,3-beta-D-Galactosyl-(alpha-1,2-L-fucosyl)-N-acetyl-D-galactosamine + GDP; tissue submaxillary gland; cofactor Mn2+; rate law Rapid equilibrium random; pH 6, 37 °C; Km(D-Galactosyl-3-N-acetyl-beta-D-galactosamine) 0.00028 M, concentration(Mn2+) 0.02 M, concentration(GDP-L-fucose) 1e-05 M